Reaction: 2-oxoglutarate + 2 H(+) + L-glutamine + 2 Reduced-ferredoxins = 2 Oxidized-ferredoxins + 2 L-glutamate
Mass and charge balanced.
Compounds:
- 2-oxoglutarate (MNXM1368744; chebi:16810), C5H4O5, charge -2, SMILES O=C([O-])CCC(=O)C(=O)[O-]
- H(+) (MNXM1; mnx:PROTON), H, charge 1, SMILES [H+]
- L-glutamine (MNXM37; chebi:58359), C5H10N2O3, charge 0, SMILES NC(=O)CC[C@H]([NH3+])C(=O)[O-]
- Reduced-ferredoxins (MNXM681091; seedM:cpd28082), Fe2S2*8, charge 5, SMILES [*][*][Fe+2]1([*][*])S[Fe+3]([*][*])([*][*])S1
- Oxidized-ferredoxins (MNXM588581; seedM:cpd27757), Fe2S2*8, charge 6, SMILES [*][*][Fe+3]1([*][*])S[Fe+3]([*][*])([*][*])S1
- L-glutamate (MNXM741173; chebi:29985), C5H8NO4, charge -1, SMILES [NH3+][C@@H](CCC(=O)[O-])C(=O)[O-]

The same reaction in each source database:
- ModelSEED: 2 L-Glutamate + 2 Oxidized-ferredoxins = 2-Oxoglutarate + L-Glutamine + 2 H+ + 2 Reduced-ferredoxins

Names: ferredoxin-dependent glutamate synthase; GLUTAMATE-SYNTHASE-FERREDOXIN-RXN.c; L-glutamate:ferredoxin oxidoreductase (transaminating); ferredoxin-glutamate synthase; glutamate synthase (ferredoxin); glutamate synthase (ferredoxin-dependent); GLUTAMATE-SYNTHASE-FERREDOXIN-RXN.d
EC numbers: 1.4.7.1 (glutamate synthase (ferredoxin))
Source identifiers: ModelSEED rxn19828, ModelSEED rxn19829
MetaNetX MNXR175482
